Possible Homo sapiens genes, matched automatically to the figure's text: CCR9, ACKR2, SLC27A1, NLRC3, STING1, ENTPD1, NT5E

Caption: Fatty acids promote NLRC3 expression to inhibit the STING pathway, thereby inducing exhaustion of CD8+ T cells, and mediate CCL9/CCR9 to enhance the immunosuppressive function of MDSCs; overexpression of SLC1A5 is associated with reduced immunohistochemical scores of related immune cells; inhibition of A2AR may decrease the number of Treg cells and promote antitumor immune responses of CD8+ T cells
Paper: Immune-metabolic crosstalk in HNSCC: mechanisms and therapeutic opportunities. Xiyuan Qin, et al. Front Oncol. 2025;15(NA). PMC12119567, F3
Pathway figure: Immune-metabolic crosstalk in HNSCC: mechanisms and therapeutic opportunities
